Curated chemical-gene interactions, Comparative Toxicogenomics Database
Organism: Homo sapiens

Interactions in context:
- the compound inhibits the reaction [Colchicine results in increased activity of ACHE protein] (PMID 33617922)
- the compound inhibits the reaction [Glutamic Acid results in increased activity of ACHE protein] (PMID 33617922)
- the compound inhibits the reaction [amyloid beta-protein (25-35) results in increased expression of BAX protein] (PMID 33617922)
- the compound inhibits the reaction [Colchicine results in increased expression of BAX protein] (PMID 33617922)
- the compound inhibits the reaction [Dithionite results in increased expression of BAX protein] (PMID 33617922)
- the compound inhibits the reaction [Glutamic Acid results in increased expression of BAX protein] (PMID 33617922)
- the compound inhibits the reaction [amyloid beta-protein (25-35) results in decreased expression of BCL2 protein] (PMID 33617922)
- the compound inhibits the reaction [Colchicine results in decreased expression of BCL2 protein] (PMID 33617922)
- the compound inhibits the reaction [Dithionite results in decreased expression of BCL2 protein] (PMID 33617922)
- the compound inhibits the reaction [Glutamic Acid results in decreased expression of BCL2 protein] (PMID 33617922)
- the compound inhibits the reaction [amyloid beta-protein (25-35) results in increased activity of CASP3 protein] (PMID 33617922)
- the compound inhibits the reaction [amyloid beta-protein (25-35) results in increased expression of CASP3 protein] (PMID 33617922)
- the compound inhibits the reaction [Colchicine results in increased activity of CASP3 protein] (PMID 33617922)
- the compound inhibits the reaction [Colchicine results in increased expression of CASP3 protein] (PMID 33617922)
- the compound inhibits the reaction [Glutamic Acid results in increased expression of CASP3 protein] (PMID 33617922)
- [the compound co-treated with amyloid beta-protein (25-35)] results in increased expression of HMOX1 mRNA (PMID 33617922)
- [the compound co-treated with Colchicine] results in increased expression of HMOX1 mRNA (PMID 33617922)
- [the compound co-treated with Dithionite] results in increased expression of HMOX1 mRNA (PMID 33617922)
- [the compound co-treated with Glutamic Acid] results in increased expression of HMOX1 mRNA (PMID 33617922)
- [the compound co-treated with amyloid beta-protein (25-35)] results in increased expression of NFE2L2 mRNA (PMID 33617922)
- [the compound co-treated with Colchicine] results in increased expression of NFE2L2 mRNA (PMID 33617922)
- [the compound co-treated with Dithionite] results in increased expression of NFE2L2 mRNA (PMID 33617922)
- [the compound co-treated with Glutamic Acid] results in increased expression of NFE2L2 mRNA (PMID 33617922)

Effects on cell and tissue processes:
- the compound inhibits the reaction [amyloid beta-protein (25-35) results in decreased cellular metabolic process], in Neurons, Cell Line, Tumor (PMID 33617922)
- the compound inhibits the reaction [Colchicine results in decreased cellular metabolic process], in Neurons, Cell Line, Tumor (PMID 33617922)
- the compound inhibits the reaction [Dithionite results in decreased cellular metabolic process], in Neurons, Cell Line, Tumor (PMID 33617922)
- the compound inhibits the reaction [Glutamic Acid results in decreased cellular metabolic process], in Neurons, Cell Line, Tumor (PMID 33617922)
- the compound inhibits the reaction [[amyloid beta-protein (25-35) affects lipid catabolic process] which results in increased abundance of Malondialdehyde], in Neurons, Cell Line, Tumor (PMID 33617922)
- the compound inhibits the reaction [[Glutamic Acid affects lipid catabolic process] which results in increased abundance of Malondialdehyde], in Neurons, Cell Line, Tumor (PMID 33617922)
- the compound inhibits the reaction [Colchicine results in increased protein oxidation], in Neurons, Cell Line, Tumor (PMID 33617922)
- the compound inhibits the reaction [Glutamic Acid results in increased protein oxidation], in Neurons, Cell Line, Tumor (PMID 33617922)
- the compound inhibits the reaction [[amyloid beta-protein (25-35) affects reactive nitrogen species metabolic process] which results in increased abundance of Nitrites], in Neurons, Cell Line, Tumor (PMID 33617922)
- the compound inhibits the reaction [[Colchicine affects reactive nitrogen species metabolic process] which results in increased abundance of Nitrites], in Neurons, Cell Line, Tumor (PMID 33617922)
- the compound inhibits the reaction [[Glutamic Acid affects reactive nitrogen species metabolic process] which results in increased abundance of Nitrites], in Neurons, Cell Line, Tumor (PMID 33617922)
- the compound inhibits the reaction [[amyloid beta-protein (25-35) affects reactive oxygen species metabolic process] which results in increased abundance of Reactive Oxygen Species], in Neurons, Cell Line, Tumor, Intracellular Space (PMID 33617922)
- the compound inhibits the reaction [[Colchicine affects reactive oxygen species metabolic process] which results in increased abundance of Reactive Oxygen Species], in Neurons, Cell Line, Tumor, Intracellular Space (PMID 33617922)
- the compound inhibits the reaction [[Dithionite affects reactive oxygen species metabolic process] which results in increased abundance of Reactive Oxygen Species], in Neurons, Cell Line, Tumor, Intracellular Space (PMID 33617922)

Compound: dihydroactinidiolide (MeSH C010711)
